Pathway figure: Identification of renin progenitors in the mouse bone marrow that give rise to B-cell leukaemia
Paper: Identification of renin progenitors in the mouse bone marrow that give rise to B-cell leukaemia. Brian C. Belyea, et al. Nat Commun. 2014 Feb 18;5:3273. PMC3929784, Figure 8
Candidate Homo sapiens genes, from OCR of the figure and alias matching: PREB, MARK1, MMP12, RBPJ, FUT1, VPREB1

Caption: Normal B-cell development proceeds from haematopoietic stem cells (HSC) through multiple stages to ultimately become mature B cells. A small subset of pro-B cells express renin and are termed BRenin-cells. In this model, activation of the renin promoter in BRenin-cells results in cre recombinase expression and subsequently RBP-J deletion. These cells fail to differentiate along the normal B-cell pathway, undergo epigenetic activation and enrichment of a precursor B-cell gene programme. Mutant cells additionally experience cell cycle progression and cell proliferation ultimately resulting in expansion of a lymphoblast population and the development of precursor B cell leukaemia.
